Organism: Arabidopsis thaliana
Source: AraCyc PMN 17

Reaction steps:
1. (3S)-2,3-epoxy-2,3-dihydrosqualene => thalianol (EC 5.4.99.31)
   enzyme: thalianol synthase, encoded by THAS1 (AT5G48010); evidence: PMID 18356490, 15125655, 15208422, 7505443, 9883589. Note: Thalianol synthase is one of 13 oxidosqualene cyclases predicted in the Arabidopsis genome [PMID 15208422]. Some members of this family generate only one product, such as cycloartenol synthase [PMID 7505443], whereas others, such as lupeol synthase may produce a mixture of many compounds [PMID 9883589]. Although THAS, has greater sequence similarity to oxidosqualenes that produce nonsteroidal pentacyclic tritepenes, it produces one major tricyclic terpene, thalianol, when provided with oxidosqualene in an experiment performed in crude yeast extract [PMID 15208422]. This same compound is lost from thas1-1 mutants [PMID 18356490] suggesting that THAS catalyzes the same reaction in vivo. A triterpene expoxide product is also formed in the in vitro reactions, but, there is no evidence that this product is produced in Arabidopsis [PMID 15208422]. Both THAS transcript profiles and thalianol levels suggest that THAS is active primarily in roots [PMID 18356490].
2. thalianol + dioxygen + a reduced [NADPH-hemoprotein reductase] => 7β-hydroxythalianol + an oxidized [NADPH-hemoprotein reductase] + H2O (EC 1.14.14)
   enzyme: enzyme, encoded by AT3G44970, AT1G65670, AT4G15300, AT4G15396, AT4G15310, AT3G30290, AT1G78490, AT4G15393
   enzyme: thalianol hydroxylase, encoded by THAH (AT5G48000); located in endoplasmic reticulum; evidence: PMID 18356490, 17073787. Note: Thalianol hydroxylase is a member of the CYP708 family of P450 proteins [PMID 18356490]. This family may only be found in the Brassicaceae [PMID 17073787]. This enzyme appears to be involved in the modification of the triterpene thalianol found in low levels in the roots of Arabidopsis plants. Although the enzyme has not been purified and tested in vitro, Arabidopsis plants with a mutation in the THAH gene have elevated levels of thalianol in their roots and no detectable levels of thalian-diol [PMID 18356490]. In addition, overexpression of THAH and the thalianol synthase protein can lead to the ectopic production of thaliana-diol in Arabidopsis leaves [PMID 18356490]. Although THAH adds a hydroxyl group to thalianol, the exact location of the hydroxylation is unknown. Four different carbon atoms on the B and C ring of thalianol may be the site of hydroxylation. In mutant plants that accumulate thaliana-diol in their roots (due to inactivation of the downstream enzyme, thalian-diol desaturase), three different isoforms are detected, suggesting that at least three of these potential sites may be hydroxylated in vivo [PMID 18356490]. There are six different gene models predicted for this THAH gene. Only the longest model (At5g48000.1) has been over-expressed in leaves. This led to the production of only one thalian-diol isomer. The exact structure of this isomer and the functional importance of the other predicted THAH isoforms remain unknown [PMID 18356490].
3. 7β-hydroxythalianol + dioxygen + a reduced [NADPH-hemoprotein reductase] => desaturated 7β-hydroxythalianol + an oxidized [NADPH-hemoprotein reductase] + H2O (EC 1.14.19)
   enzyme: enzyme, encoded by AT3G20935, AT3G20090, AT3G20120, AT1G50520, AT3G20100, AT3G20960, AT3G20940, AT4G15350, AT2G27000, AT3G20140, AT1G50560, AT2G27010, AT3G20110, AT3G20080, AT3G20950, AT2G05180, AT4G15380
   enzyme: thalian-diol desaturase, encoded by THAD (AT5G47990); located in endoplasmic reticulum; evidence: PMID 18356490, 15208422. Note: Thalianol-diol desaturase is a member of the CYP705 family of P450 proteins [PMID 18356490]. This family may only be found in the Brassicaceae [PMID 15208422]. This enzyme appears to be involved in thalianol metabolism in the roots of Arabidopsis plants. A thad1-1 loss of function mutant has increased levels of thaliana-diol and no discernable levels of desaturated thalian-diol. A hydroxyl group may be present on one of four different carbons on thalian-diol (R, R1, R2, R3) and it is not clear which of these isomers act as the preferred substrate(s) for THAD in vivo or in vitro [PMID 18356490].

Genes (37): THAS1, AT3G44970, CYP702A1, CYP702A2, CYP702A6, CYP702A3, CYP702A8, CYP708A3, CYP708A2, CYP702A5, CYP705A28, CYP705A18, CYP705A21, CYP705A27, CYP705A19, CYP705A5, CYP705A33, CYP705A30, CYP705A2, CYP705A8, CYP705A23, CYP705A25, CYP705A9, CYP705A20, CYP705A15, CYP705A32, CYP705A6, CYP705A4, AT3G32047, CYP705A24, CYP705A13, CYP705A22, CYP705A1, CYP705A3, CYP705A12, CYP87A2, CYP708A1

Pathway name: thalianol and derivatives biosynthesis

Identifier: PWY-5992
Pathway class: Triterpenoid Biosynthesis
Linked pathways: (3S)-2,3-epoxy-2,3-dihydrosqualene -> epoxysqualene biosynthesis
References: PMID 18356490, 15208422

Summary:
Supporting evidence for this pathway in Arabidopsis thaliana col: Enzyme(s) that catalyzes one or more of the key reactions in this pathway were predicted in Arabidopsis thaliana col. Summary from MetaCyc: Triterpene compounds are plant secondary metabolites that are often involved in plant defense and may also have beneficial effects when ingested by humans. They arise from numerous different cyclizations of 2,3-oxidosqualene catalyzed by various oxidosqualene cyclases (OSCs) [PMID 16581287, 17446857, 10536024]. Attempts to determine the functional specificity of members of the OSC family of enzymes in Arabidopsis led to the discovery that THAS produces thalianol when expressed in yeast [PMID 15208422]. Later studies with plants confirmed that this metabolite is present at low levels in Arabidopsis roots, and that THAS is required for its synthesis [PMID 18356490]. Characterization of plants with mutations in the two adjacent genes coding for enzymes from Brassicaceae-specific families of P450 proteins demonstrate that THAH and THAD further modify thalianol. Like the avenacin gene cluster found in oats, this set of three genes forms another operon-like group of metabolically-related enzymes [PMID 18356490]. The functional importance of this pathway is still under investigation. The three thalianol-related metabolites can be identified in Arabidopsis roots and an accumulation of thalianol and thalian-diol can increase root growth [PMID 18356490]. But, despite the expected role for triterpenes in plant defense, roots of thas, thad, and thah mutants do not appear more susceptible to a few strains of bacterial and plant pathogens that have been tested [PMID 18356490]. In addition, over-expression of THAS and THAD, leading to the ectopic production of thalianol and thalian-diol in aerial tissues can cause stunted plant growth [PMID 18356490]. Further work should help clarify the biological role of thalianol and its derivatives in Arabidopsis thaliana and related species.
